Relations of Homo sapiens LETM1 in PhosphoSitePlus, through Pathway Commons

LETM1 has its phosphorylation controlled by PINK1 [PMID 29123128].